A KEGG ortholog group

## Diseases
  Pancreatic cancer (H00019)

## Functional classification
  KEGG Orthology (KO) > Brite Hierarchies > Protein families: signaling and cellular processes > GTP-binding proteins
  GTP-binding proteins > Small (monomeric) G-proteins > Unclassified

This ortholog is Rab-like protein 3.
KEGG ortholog K07933
Symbol: RABL3

## Genes in model organisms
  Homo sapiens (human): RABL3
  Mus musculus (house mouse): Rabl3
  Drosophila melanogaster (fruit fly): CG4789
  Caenorhabditis elegans (nematode): Y116A8C.10
  Arabidopsis thaliana (thale cress): AT5G09910, LIP1
  Rattus norvegicus (rat): Rabl3
  Danio rerio (zebrafish): rabl3
  Oryza sativa japonica (Japanese rice): 4332217, 4348056

## References
  Li Q et al. Evaluation of the novel gene Rabl3 in the regulation of proliferation and motility in human cancer cells. Oncol Rep 24:433-40 (2010) doi:10.3892/or_00000876
